Steroid biosynthesis in Vaccinia virus (strain Western Reserve) (VACV) (Vaccinia virus (strain WR))

Class: Lipid metabolism

Member: 3 beta-hydroxysteroid dehydrogenase/Delta 5-->4-isomerase, gene OPG174 (VACWR170), UniProt P26670, EC 1.1.1.145, 5.3.3.1
  a 3beta-hydroxy-Delta(5)-steroid + NAD(+) = a 3-oxo-Delta(5)-steroid + NADH + H(+) [RHEA:24076]
  a 3-oxo-Delta(5)-steroid = a 3-oxo-Delta(4)-steroid [RHEA:14709]
  Function: Catalyzes the oxidative conversion of Delta(5)-ene-3-beta-hydroxy steroid, and the oxidative conversion of ketosteroids. The 3-beta-HSD enzymatic system plays a crucial role in the biosynthesis of all classes of hormonal steroids. During viral infection, steroid production contributes to virulence by inhibiting the host inflammatory response.
